EC 4.2.1.77: trans-L-3-hydroxyproline dehydratase (BRENDA)
Reaction: trans-3-hydroxy-L-proline = 1-pyrroline 2-carboxylate + H2O
Class: Lyases > Carbon-oxygen lyases > Hydro-lyases
Synonyms: LhpH, TlLhpH, T3LHyp dehydratase, bifunctional T3LHyp dehydratase/2-epimerase, MvHypA2, T3LHypD, AbLhpH, AbHypG, CpHypG, CpLhpH, HsLhpH
KEGG pathways: Arginine and proline metabolism
MetaCyc pathways: trans-3-hydroxy-L-proline degradation

Protein in Azospirillum brasilense: lhpH (V5YXI5) [Watanabe 2014b, Watanabe 2015]; studied in [Watanabe 2017]
Natural substrates and products in Azospirillum brasilense: trans-3-hydroxy-L-proline -> 1-pyrroline 2-carboxylate + H2O [Watanabe 2014b, Watanabe 2017]
Substrates and products in Azospirillum brasilense: trans-3-hydroxy-L-proline -> 1-pyrroline 2-carboxylate + H2O [Watanabe 2015]
KM in Azospirillum brasilense: 14.3 mM for trans-3-hydroxy-L-proline (pH 8.0, 30°C, wild-type enzyme) [Watanabe 2017]; 14.3 mM for trans-3-hydroxy-L-proline (pH 8.0, 30°C) [Watanabe 2015]
kcat in Azospirillum brasilense: 37.33 s-1 for trans-3-hydroxy-L-proline (pH 8.0, 30°C, wild-type enzyme) [Watanabe 2017]
kcat/KM in Azospirillum brasilense: 2.62 mM-1 s-1 for trans-3-hydroxy-L-proline (pH 8.0, 30°C, wild-type enzyme) [Watanabe 2017]
Specific activity in Azospirillum brasilense: 26.1 µmol/min/mg (substrate: trans-3-hydroxy-L-proline, pH 8.0, 30°C, wild-type enzyme) [Watanabe 2017]; 26.1 µmol/min/mg (substrate: trans-3-hydroxy-L-proline, 30°C, pH 8.0) [Watanabe 2015]
Function in Azospirillum brasilense: metabolism (the enzyme is involved in the trans-3-hydroxy-L-proline pathway. The trans-3-hydroxy-L-proline pathway is not linked to trans-4-hydroxy-L-proline and L-proline metabolism) [Watanabe 2014b]
Expression in Azospirillum brasilense: up-regulated (induced by trans-3-hydroxy-L-proline (and D-proline and D-lysine) but not trans-4-hydroxy-L-proline) [Watanabe 2014b]
Variants in Azospirillum brasilense: C261T (the kcat/Km value is 826fold lower than that of the wild-type enzyme, and this is mainly attributed to a 162fold increase in Km) [Watanabe 2017]
Subunits in Azospirillum brasilense: dimer (2 * 40000, SDS-PAGE) [Watanabe 2014b]; dimer (2 * 37806, calculated from sequence) [Watanabe 2014b]
Molecular weight in Azospirillum brasilense: 37806 Da (calculated from sequence) [Watanabe 2014b]; 40000 Da (SDS-PAGE) [Watanabe 2014b]; 87000 Da (gel filtration) [Watanabe 2014b]
Temperature optimum in Azospirillum brasilense: 30 °C (assay at) [Watanabe 2015]
Cloning in Azospirillum brasilense: expression in Escherichia coli BL21(DE3) [Watanabe 2017]
Application in Azospirillum brasilense: analysis (estimation of the content of L-hydroxyprolines using coupling systems with metabolic enzymes of the trans-4-hydroxy-L-proline pathway (hydroxyproline 2-epimerase (HypE) and cis-4-hydroxy-D-proline dehydrogenase (HypDH)) and the trans-3-hydroxy-L-proline pathway (trans-3-hydroxy-L-proline dehydratase (T3LHypD) and DELTA1-pyrroline-2-carboxylate reductase (Pyr2CR)) from microorganisms. A functional expression system of recombinant HypDH with a heterooligomeric structure is constructed in Escherichia coli cells. Enzymological characterization reveals that the beta-subunit acts as a catalytic subunit, and also that assembly with other subunit(s) improves the kinetics for cis-4-hydroxy-D-proline and thermostability. By using a spectrophotometric assay with different wavelengths, the contents of trans-4-hydroxy-L-proline and trans-3-hydroxy-L-proline are successfully estimated within the ranges of 0.004-1 mM and 0.05-1 mM, respectively, and are consistent with the contents determined by HPLC. This enzymatic method is used to measure the content of trans-4-hydroxy-L-proline in the acid-hydrolysate of collagen, and blood plasma) [Watanabe 2015]
Names used in Azospirillum brasilense: LhpH [Watanabe 2014b]; T3LHyp dehydratase [Watanabe 2014b, Watanabe 2015]; AbHypG [Watanabe 2017]; AbLhpH [Watanabe 2015]; T3LHypD [Watanabe 2015]

Protein in Colwellia psychrerythraea: lhpH (Q485S0) [Watanabe 2017, Watanabe 2015]
Natural substrates and products in Colwellia psychrerythraea: trans-3-hydroxy-L-proline -> 1-pyrroline 2-carboxylate + H2O [Watanabe 2017]
Substrates and products in Colwellia psychrerythraea: trans-3-hydroxy-L-proline -> 1-pyrroline 2-carboxylate + H2O [Watanabe 2015]
KM in Colwellia psychrerythraea: 2.79 mM for trans-3-hydroxy-L-proline (pH 8.0, 30°C, wild-type enzyme) [Watanabe 2017]; 2.79 mM for trans-3-hydroxy-L-proline (pH 8.0, 30°C) [Watanabe 2015]
kcat in Colwellia psychrerythraea: 22.17 s-1 for trans-3-hydroxy-L-proline (pH 8.0, 30°C, wild-type enzyme) [Watanabe 2017]
kcat/KM in Colwellia psychrerythraea: 7.95 mM-1 s-1 for trans-3-hydroxy-L-proline (pH 8.0, 30°C, wild-type enzyme) [Watanabe 2017]
Specific activity in Colwellia psychrerythraea: 25.4 µmol/min/mg (substrate: trans-3-hydroxy-L-proline, pH 8.0, 30°C, wild-type enzyme) [Watanabe 2017]; 25.4 µmol/min/mg (substrate: trans-3-hydroxy-L-proline, 30°C, pH 8.0) [Watanabe 2015]
Temperature optimum in Colwellia psychrerythraea: 30 °C (assay at) [Watanabe 2015]
Application in Colwellia psychrerythraea: analysis (estimation of the content of L-hydroxyprolines using coupling systems with metabolic enzymes of the trans-4-hydroxy-L-proline pathway (hydroxyproline 2-epimerase (HypE) and cis-4-hydroxy-D-proline dehydrogenase (HypDH)) and the trans-3-hydroxy-L-proline pathway (trans-3-hydroxy-L-proline dehydratase (T3LHypD) and DELTA1-pyrroline-2-carboxylate reductase (Pyr2CR)) from microorganisms. A functional expression system of recombinant HypDH with a heterooligomeric structure is constructed in Escherichia coli cells. Enzymological characterization reveals that the beta-subunit acts as a catalytic subunit, and also that assembly with other subunit(s) improves the kinetics for cis-4-hydroxy-D-proline and thermostability. By using a spectrophotometric assay with different wavelengths, the contents of trans-4-hydroxy-L-proline and trans-3-hydroxy-L-proline are successfully estimated within the ranges of 0.004-1 mM and 0.05-1 mM, respectively, and are consistent with the contents determined by HPLC. This enzymatic method is used to measure the content of trans-4-hydroxy-L-proline in the acid-hydrolysate of collagen, and blood plasma) [Watanabe 2015]
Names used in Colwellia psychrerythraea: CpHypG [Watanabe 2017]; CpLhpH [Watanabe 2015]; T3LHyp dehydratase [Watanabe 2015]; T3LHypD [Watanabe 2015]

Protein in Micromonospora viridifaciens: A0A1C4WR37 (cf. EC 5.1.1.4) [Watanabe 2017]
Natural substrates and products in Micromonospora viridifaciens: trans-3-hydroxy-L-proline -> 1-pyrroline 2-carboxylate + H2O [Watanabe 2017]
KM in Micromonospora viridifaciens: 0.00291 mM for trans-3-hydroxy-L-proline (pH 8.0, 30°C, wild-type enzyme) [Watanabe 2017]; 0.0472 mM for trans-3-hydroxy-L-proline (pH 8.0, 30°C, mutant enzyme C261T) [Watanabe 2017]
kcat in Micromonospora viridifaciens: 2.43 s-1 for trans-3-hydroxy-L-proline (pH 8.0, 30°C, mutant enzyme C261T) [Watanabe 2017]; 3.4 s-1 for trans-3-hydroxy-L-proline (pH 8.0, 30°C, wild-type enzyme) [Watanabe 2017]
kcat/KM in Micromonospora viridifaciens: 0.052 mM-1 s-1 for trans-3-hydroxy-L-proline (pH 8.0, 30°C, mutant enzyme C261T) [Watanabe 2017]; 42.7 mM-1 s-1 for trans-3-hydroxy-L-proline (pH 8.0, 30°C, wild-type enzyme) [Watanabe 2017]
Specific activity in Micromonospora viridifaciens: 0.877 µmol/min/mg (substrate: trans-3-hydroxy-L-proline, pH 8.0, 30°C, mutant enzyme C261T) [Watanabe 2017]; 17.6 µmol/min/mg (substrate: trans-3-hydroxy-L-proline, pH 8.0, 30°C, wild-type enzyme) [Watanabe 2017]
Variants in Micromonospora viridifaciens: C261T (the kcat/Km value is 826fold lower than that of the wild-type enzyme, and this is mainly attributed to a 162fold increase in Km) [Watanabe 2017]
Cloning in Micromonospora viridifaciens: expression in Escherichia coli BL21(DE3) [Watanabe 2017]
Names used in Micromonospora viridifaciens: bifunctional T3LHyp dehydratase/2-epimerase [Watanabe 2017]; MvHypA2 [Watanabe 2017]

Protein in Homo sapiens: L3HYPDH (Q96EM0) [Watanabe 2015]
Substrates and products in Homo sapiens: trans-3-hydroxy-L-proline -> 1-pyrroline 2-carboxylate + H2O [Watanabe 2015]
KM in Homo sapiens: 9.34 mM for trans-3-hydroxy-L-proline (pH 8.0, 30°C) [Watanabe 2015]
Specific activity in Homo sapiens: 7.37 µmol/min/mg (substrate: trans-3-hydroxy-L-proline, 30°C, pH 8.0) [Watanabe 2015]
Temperature optimum in Homo sapiens: 30 °C (assay at) [Watanabe 2015]
Application in Homo sapiens: analysis (estimation of the content of L-hydroxyprolines using coupling systems with metabolic enzymes of the trans-4-hydroxy-L-proline pathway (hydroxyproline 2-epimerase (HypE) and cis-4-hydroxy-D-proline dehydrogenase (HypDH)) and the trans-3-hydroxy-L-proline pathway (trans-3-hydroxy-L-proline dehydratase (T3LHypD) and DELTA1-pyrroline-2-carboxylate reductase (Pyr2CR)) from microorganisms. A functional expression system of recombinant HypDH with a heterooligomeric structure is constructed in Escherichia coli cells. Enzymological characterization reveals that the beta-subunit acts as a catalytic subunit, and also that assembly with other subunit(s) improves the kinetics for cis-4-hydroxy-D-proline and thermostability. By using a spectrophotometric assay with different wavelengths, the contents of trans-4-hydroxy-L-proline and trans-3-hydroxy-L-proline are successfully estimated within the ranges of 0.004-1 mM and 0.05-1 mM, respectively, and are consistent with the contents determined by HPLC. This enzymatic method is used to measure the content of trans-4-hydroxy-L-proline in the acid-hydrolysate of collagen, and blood plasma) [Watanabe 2015]
Names used in Homo sapiens: HsLhpH [Watanabe 2015]; T3LHyp dehydratase [Watanabe 2015]; T3LHypD [Watanabe 2015]

Protein in Rattus norvegicus: studied in [Ramaswamy 1983]
Natural substrates and products in Rattus norvegicus: trans-L-3-Hydroxyproline -> ? [Ramaswamy 1983]
Substrates and products in Rattus norvegicus: trans-L-3-Hydroxyproline -> DELTA1-Pyrroline-2-carboxylate [Ramaswamy 1983]
KM in Rattus norvegicus: 6.67 mM for trans-L-3-hydroxyproline [Ramaswamy 1983]
Localisation in Rattus norvegicus: cytoplasm [Ramaswamy 1983]
Source tissue in Rattus norvegicus: kidney [Ramaswamy 1983]
pH optimum in Rattus norvegicus: 8.1-8.3 [Ramaswamy 1983]

Protein in Thermococcus litoralis: OCC_00387 (H3ZMH8) [Watanabe 2014a]
Natural substrates and products in Thermococcus litoralis: trans-3-hydroxy-L-proline -> 1-pyrroline 2-carboxylate + H2O (the enzyme is involved in the trans-3-hydroxy-L-proline metabolism) [Watanabe 2014a]
Substrates and products in Thermococcus litoralis: trans-3-hydroxy-L-proline -> 1-pyrroline 2-carboxylate + H2O [Watanabe 2014a]
Function in Thermococcus litoralis: metabolism (the enzyme is involved in the trans-3-hydroxy-L-proline metabolism) [Watanabe 2014a]
Temperature optimum in Thermococcus litoralis: 80-100 °C [Watanabe 2014a]
Names used in Thermococcus litoralis: T3LHyp dehydratase [Watanabe 2014a]; TlLhpH [Watanabe 2014a]

Protein in Thermococcus litoralis DSM 5473: OCC_00387 (H3ZMH8) [Watanabe 2014a]
Natural substrates and products in Thermococcus litoralis DSM 5473: trans-3-hydroxy-L-proline -> 1-pyrroline 2-carboxylate + H2O (the enzyme is involved in the trans-3-hydroxy-L-proline metabolism) [Watanabe 2014a]
Substrates and products in Thermococcus litoralis DSM 5473: trans-3-hydroxy-L-proline -> 1-pyrroline 2-carboxylate + H2O [Watanabe 2014a]

Protein in Azospirillum brasilense NBRC 102289: studied in [Watanabe 2017]
Natural substrates and products in Azospirillum brasilense NBRC 102289: trans-3-hydroxy-L-proline -> 1-pyrroline 2-carboxylate + H2O [Watanabe 2017]

References:
[Ramaswamy 1983] Ramaswamy, S.G. Conversion of 3-hydroxyproline to proline in the rat rquires reduced pyridine nucleotides (1983), Fed. Proc., 42, 2232.
[Watanabe 2014a] Watanabe, S.; Tozawa, Y.; Watanabe, Y. Ornithine cyclodeaminase/mu-crystallin homolog from the hyperthermophilic archaeon Thermococcus litoralis functions as a novel DELTA(1)-pyrroline-2-carboxylate reductase involved in putative trans-3-hydroxy-L-proline metabolism (2014), FEBS Open Bio, 4, 617-626.
[Watanabe 2014b] Watanabe, S.; Tanimoto, Y.; Yamauchi, S.; Tozawa, Y.; Sawayama, S.; Watanabe, Y. Identification and characterization of trans-3-hydroxy-l-proline dehydratase and DELTA1-pyrroline-2-carboxylate reductase involved in trans-3-hydroxy-l-proline metabolism of bacteria (2014), FEBS Open Bio, 4, 240-250 .
[Watanabe 2017] Watanabe, S.; Fukumori, F.; Miyazaki, M.; Tagami, S.; Watanabe, Y. Characterization of a novel cis-3-hydroxy-L-proline dehydratase and a trans-3-hydroxy-L-proline dehydratase from Bacteria (2017), J. Bacteriol., 199, e00255-17 .
[Watanabe 2015] Watanabe, S.; Hiraoka, Y.; Endo, S.; Tanimoto, Y.; Tozawa, Y.; Watanabe, Y. An enzymatic method to estimate the content of L-hydroxyproline (2015), J. Biotechnol., 199, 9-16 .